A KEGG reference pathway (all organisms)

Compounds:
- S-Adenosyl-L-methionine (C00019)
- AMP (C00020)
- Pyruvate (C00022)
- Acetyl-CoA (C00024)
- 2-Oxoglutarate (C00026)
- Oxaloacetate (C00036)
- Succinate (C00042)
- L-Aspartate (C00049)
- L-Methionine (C00073)
- Phosphoenolpyruvate (C00074)
- L-Tryptophan (C00078)
- L-Phenylalanine (C00079)
- Malonyl-CoA (C00083)
- D-Fructose 6-phosphate (C00085)
- Succinyl-CoA (C00091)
- Anthranilate (C00108)
- D-Glyceraldehyde 3-phosphate (C00118)
- 5-Phospho-alpha-D-ribose 1-diphosphate (C00119)
- Fumarate (C00122)
- Isopentenyl diphosphate (C00129)
- IMP (C00130)
- (S)-Malate (C00149)
- Palmitoyl-CoA (C00154)
- Citrate (C00158)
- 3-Phospho-D-glycerate (C00197)
- Dimethylallyl diphosphate (C00235)
- Chorismate (C00251)
- alpha-D-Glucose (C00267)
- D-Erythrose 4-phosphate (C00279)
- Isocitrate (C00311)
- Geranyl diphosphate (C00341)
- Geranylgeranyl diphosphate (C00353)
- (S)-3-Hydroxy-3-methylglutaryl-CoA (C00356)
- Zeatin (C00371)
- Stearoyl-CoA (C00412)
- cis-Aconitate (C00417)
- (R)-Mevalonate (C00418)
- trans-Cinnamate (C00423)
- trans,trans-Farnesyl diphosphate (C00448)
- Shikimate (C00493)
- alpha-D-Glucose 6-phosphate (C00668)
- Squalene (C00751)
- Salicylate (C00805)
- Gibberellin A1 (C00859)
- Isochorismate (C00885)
- Indole-3-acetate (C00954)
- (S)-2,3-Epoxysqualene (C01054)
- 1-Aminocyclopropane-1-carboxylate (C01234)
- Campesterol (C01789)
- Cycloartenol (C01902)
- beta-Carotene (C02094)
- 2-Dehydro-3-deoxy-D-arabino-heptonate 7-phosphate (C04691)
- (9S,13S,15Z)-12-Oxo-10,11-dihydrophyto-15-enoate (C04780)
- all-trans-Phytoene (C05413)
- Lycopene (C05432)
- Abscisate (C06082)
- ent-Copalyl diphosphate (C06089)
- ent-Kaurene (C06090)
- Gibberellin A12 aldehyde (C06093)
- Zeaxanthin (C06098)
- (9Z,12Z,15Z)-Octadecatrienoic acid (C06427)
- Ethylene (C06547)
- (-)-Jasmonic acid (C08491)
- Brassinolide (C08814)
- Strigol (C09190)
- 2-C-Methyl-D-erythritol 4-phosphate (C11434)
- 1-Deoxy-D-xylulose 5-phosphate (C11437)
- cis-Zeatin (C15545)

This pathway is Biosynthesis of plant hormones.
KEGG reference pathway map01070
Class: Pathway map

Related pathways:
- Glycolysis / Gluconeogenesis (map00010)
- Citrate cycle (TCA cycle) (map00020)
- Pentose phosphate pathway (map00030)
- Fatty acid biosynthesis (map00061)
- Steroid biosynthesis (map00100)
- Alanine, aspartate and glutamate metabolism (map00250)
- Cysteine and methionine metabolism (map00270)
- Phenylalanine metabolism (map00360)
- Tryptophan metabolism (map00380)
- Phenylalanine, tyrosine and tryptophan biosynthesis (map00400)
- alpha-Linolenic acid metabolism (map00592)
- Terpenoid backbone biosynthesis (map00900)
- Diterpenoid biosynthesis (map00904)
- Brassinosteroid biosynthesis (map00905)
- Carotenoid biosynthesis (map00906)
- Zeatin biosynthesis (map00908)
- Biosynthesis of unsaturated fatty acids (map01040)
- Biosynthesis of siderophore group nonribosomal peptides (map01053)

References:
- Fukuda H et al. [Shinpan Syokubutuhorumon no Sigunarudentatu] (In Japanese) Syujyunsya:165-186 (2004)
